A compound

Properties:
  Formula: C8H10NO5S. Na
  Exact mass: 255.0177
  Mol weight: 255.23

Name of this compound: Sulbactam sodium
KEGG compound C14001

Comment:
  Same as: D02223

Cross-references:
  CAS: 69388-84-7
  PubChem: 854242
  ChEBI: 157785
  J-GLOBAL: J19.105A
